Data on one enzyme class from the literature (BRENDA) (part 2 of 2)
Reaction: 1,2-epoxymenth-8-ene + H2O = menth-8-ene-1,2-diol

Localisation:
- cytoplasm; Rhodococcus erythropolis [Van der Werf 1999]
- cytosol; Rhodococcus erythropolis [Hou 2012]

Variants:
- application of directed evolution using iterative saturation mutagenesis as a means to engineer LEH mutants showing broad substrate scope with high stereoselectivity. Mutants are obtained which catalyze the desymmetrization of cyclopentene-oxide with stereoselective formation of either the (R,R)- or the (S,S)-diol on an optional basis. The mutants prove to be excellent catalysts for the desymmetrization of other meso-epoxides and for the hydrolytic kinetic resolution of racemic substrates; Rhodococcus erythropolis [Zheng 2010]
- comparison of preparative resolution of (+)- and (-)-limonene oxide mixtures catalyzed by different LEHs under non-optimized conditions, optimization of the biocatalyzed processes to obtain enantiomerically pure isomers, overview; Rhodococcus erythropolis [Ferrandi 2015a]
- comparison of preparative resolution of (+)- and (-)-limonene oxide mixtures catalyzed by different LEHs under non-optimized conditions, optimization of the biocatalyzed processes, overview. The obtainment of the cis isomer from the same (+)-limonene oxide mixture by Tomsk-LEH-catalyzed resolution is not significantly improved; uncultured organism [Ferrandi 2015a]
- comparison of preparative resolution of (+)- and (-)-limonene oxide mixtures catalyzed by different LEHs under non-optimized conditions, optimization of the biocatalyzed processes, overview. The obtainment of the enantiomerically pure trans isomer, the increase of the reaction temperature to 50°C leads to an excellent resolution even at a substrate loading of 2 mol/l in reasonable reaction times; uncultured organism [Ferrandi 2015a]
- mutations E45D, T76K, and N92K are located on or near the surface of LEH. It is likely that these mutations stabilize the protein by optimizing the distribution of charges on the enzyme surface, which is an established method of protein stabilization. Furthermore, S15D may form an ionic bond with A19K, thereby stabilizing a flexible N-terminal loop. Evolved thermostability-related mutations, structure-function relationships, overview; Rhodococcus erythropolis [Li 2016]
- structural and computational insight into the catalytic mechanism of limonene epoxide hydrolase mutants in stereoselective transformations; uncultured organism [Sun 2018]
- D101A (catalytically inactive, D101 is the acid catalyst that protonates the epoxide oxygen); Rhodococcus erythropolis [Arand 2003]
- D101N (catalytically inactive, D101 is the acid catalyst that protonates the epoxide oxygen); Rhodococcus erythropolis [Arand 2003]
- D80A (site-directed mutagenesis, mutation of the catalytic residue, inactive mutant); uncultured organism [Ferrandi 2015b]
- D82A (site-directed mutagenesis, mutation of the catalytic residue, inactive mutant); uncultured organism [Ferrandi 2015b]
- E45D/L74F/T76K/M78F/N92K/L114V/I116V (site-directed mutagenesis, the mutant lacking the N- and C-terminal mutations displays 86% enantiomeric excess in favor of (S,S)-cyclohexene-1,2-diol); Rhodococcus erythropolis [Li 2016]
- I5C/S15P/A19K/T76K/E84C/T85V/G89C/S91C/N92K/Y96F/E124D (site-directed mutagenesis, the multisite mutant shows enhanced and inverted enantioselectivity, and an increase in apparent melting temperature relative to wild-type LEH from 50 to 85°C and a more than 250fold longer half-life); Rhodococcus erythropolis [Li 2016]
- I80Y/L114V/I116V (site-directed mutagenesis, mutant SZ348, no or poor activity with cyclohexene-1,2-epoxide); uncultured organism [Sun 2018]
- L114C/I116V (substrate cyclopentene-oxide, 72% conversion, (S,S)-product with 68% enantiomeric excess); Rhodococcus erythropolis [Zheng 2010]
- L114I/I116V (substrate cyclopentene-oxide, 74% conversion, (S,S)-product with 50% enantiomeric excess); Rhodococcus erythropolis [Zheng 2010]
- L114V/I116V (substrate cyclopentene-oxide, 72% conversion, (S,S)-product with 60% enantiomeric excess); Rhodococcus erythropolis [Zheng 2010]
- L74F/I80F/L114V/I116V/F139V (site-directed mutagenesis, mutant SZ718); uncultured organism [Sun 2018]
- L74F/M78F/I80F/L114V/I116V/F139V (site-directed mutagenesis, mutant SZ719); uncultured organism [Sun 2018]
- L74F/M78F/L103V/L114V/I116V/F139V/L147V (site-directed mutagenesis, mutant SZ92); uncultured organism [Sun 2018]
- L74F/M78V/I80V/L114F (site-directed mutagenesis, mutant SZ338, no activity with cyclohexene-1,2-epoxide); uncultured organism [Sun 2018]
- L74I/I80C (substrate cyclopentene-oxide, 75% conversion, (R,R)-product with 66% enantiomeric excess); Rhodococcus erythropolis [Zheng 2010]
- L74I/I80V (substrate cyclopentene-oxide, 75% conversion, (R,R)-product with 58% enantiomeric excess); Rhodococcus erythropolis [Zheng 2010]
- L74V/I80V (substrate cyclopentene-oxide, 67% conversion, (R,R)-product with 53% enantiomeric excess); Rhodococcus erythropolis [Zheng 2010]
- M32C/I80F/L114C/I116V (substrate rac-2-(phenoxymethyl)oxirane, 31% conversion, (2R)-product with 92% enantiomeric excess. Substrate rac-1-methyl-7-oxabicyclo[4.1.0]heptane, 99% conversion, (1S,2S)-product with 55% enantiomeric excess); Rhodococcus erythropolis [Zheng 2010]
- M32L/L35C (substrate cyclopentene-oxide, 78% conversion, (S,S)-product with 16% enantiomeric excess); Rhodococcus erythropolis [Zheng 2010]
- M32L/L35F (substrate cyclopentene-oxide, 79% conversion, (S,S)-product with 24% enantiomeric excess); Rhodococcus erythropolis [Zheng 2010]
- M32L/L35V (substrate cyclopentene-oxide, 78% conversion, (S,S)-product with 10% enantiomeric excess); Rhodococcus erythropolis [Zheng 2010]
- M32V/M78V/I80V/L114FM32V/M78V/I80V/L114F (site-directed mutagenesis, mutant SZ529); uncultured organism [Sun 2018]
- M78F/V83I (substrate cyclopentene-oxide, 82% conversion, (R,R)-product with 29% enantiomeric excess); Rhodococcus erythropolis [Zheng 2010]
- M78I/V83I (substrate cyclopentene-oxide, 80% conversion, (R,R)-product with 13% enantiomeric excess); Rhodococcus erythropolis [Zheng 2010]
- M78V/V83I (substrate cyclopentene-oxide, 68% conversion, (R,R)-product with 7% enantiomeric excess); Rhodococcus erythropolis [Zheng 2010]
- N55A (little residual activity); Rhodococcus erythropolis [Arand 2003]
- N55A (site-directed mutagenesis, QM/MM-optimized active structure of the enzyme mutant compared to wild-type); Rhodococcus erythropolis [Hou 2012]
- N55D (catalytically inactive); Rhodococcus erythropolis [Arand 2003]
- N55D/D132N (catalytically inactive, folding correct); Rhodococcus erythropolis [Arand 2003]
- R99A (catalytically inactive); Rhodococcus erythropolis [Arand 2003]
- R99H (catalytically inactive); Rhodococcus erythropolis [Arand 2003]
- R99K (catalytically inactive); Rhodococcus erythropolis [Arand 2003]
- R99K (site-directed mutagenesis, QM/MM-optimized active structure of the enzyme mutant compared to wild-type); Rhodococcus erythropolis [Hou 2012]
- R99Q (catalytically inactive); Rhodococcus erythropolis [Arand 2003]
- S15P/A19K/E45K/T76K/T85V/N92K/Y96F/E124D (site-directed mutagenesis, the multisite mutant shows enhanced and inverted enantioselectivity, and an increase in apparent melting temperature relative to wild-type LEH from 50 to 85°C and a more than 250fold longer half-life, T50 30 (temperature at which 50% of enzyme activity is lost following a heat treatment for 30 min) is 46°C and the enantiomeric excess is 80% in favor of (R,R)-cyclohexene-1,2-diol); Rhodococcus erythropolis [Li 2016]
- S15P/M78F (site-directed mutagenesis, T50 30 (temperature at which 50% of enzyme activity is lost following a heat treatment for 30 min) is 47°C and the enantiomeric excess is 34% in favor of (R,R)-cyclohexene-1,2-diol); Rhodococcus erythropolis [Li 2016]
- S15P/M78F/N92K/F139V (site-directed mutagenesis, T50 30 (temperature at which 50% of enzyme activity is lost following a heat treatment for 30 min) is 48°C and the enantiomeric excess is 39% in favor of (R,R)-cyclohexene-1,2-diol); Rhodococcus erythropolis [Li 2016]
- S15P/M78F/N92K/F139V/T76K/T85K (site-directed mutagenesis, T50 30 (temperature at which 50% of enzyme activity is lost following a heat treatment for 30 min) is 44°C and the enantiomeric excess is 45% in favor of (R,R)-cyclohexene-1,2-diol); Rhodococcus erythropolis [Li 2016]
- S15P/M78F/N92K/F139V/T76K/T85K/E45D/I80V/E124D (site-directed mutagenesis, T50 30 (temperature at which 50% of enzyme activity is lost following a heat treatment for 30 min) is 46°C and the enantiomeric excess is 80% in favor of (R,R)-cyclohexene-1,2-diol); Rhodococcus erythropolis [Li 2016]
- T76D/L114V/I116V (site-directed mutagenesis, the mutant lacking the N- and C-terminal mutations, maintains enantioselectivity of 71% enantiomeric excess in favor of (S,S)-cyclohexene-1,2-diol); Rhodococcus erythropolis [Li 2016]
- T76K/L114V/I116V (site-directed mutagenesis, the mutant lacking the N- and C-terminal mutations, maintains enantioselectivity of 71% enantiomeric excess in favor of (S,S)-cyclohexene-1,2-diol, T50 30 (temperature at which 50% of enzyme activity is lost following a heat treatment for 30 min) is 44°C); Rhodococcus erythropolis [Li 2016]
- T76K/L114V/I116V/F139V/L147F (site-directed mutagenesis, the mutant lacking the N-terminal mutations shows enantioselectivities of 82% enantiomeric excess in favor of (S,S)-cyclohexene-1,2-diol, T50 30 (temperature at which 50% of enzyme activity is lost following a heat treatment for 30 min) (temperature at which 50% of enzyme activity is lost following a heat treatment for 30 min) is 45°C); Rhodococcus erythropolis [Li 2016]
- T76K/L114V/I116V/N92D/F139V/L147F (site-directed mutagenesis, the mutant lacking the N-terminal mutations shows enantioselectivities of 82% enantiomeric excess in favor of (S,S)-cyclohexene-1,2-diol); Rhodococcus erythropolis [Li 2016]
- T76K/L114V/I116V/N92K/F139V/L147F (site-directed mutagenesis, the mutant lacking the N-terminal mutations shows enantioselectivities of 83% enantiomeric excess in favor of (S,S)-cyclohexene-1,2-diol); Rhodococcus erythropolis [Li 2016]
- T76K/L114V/I116V/N92K/F139V/L147F/S15D/A19K/L74F/M78F (site-directed mutagenesis, the mutant shows reduced activity compared to the wild-type enzyme, T50 30 (temperature at which 50% of enzyme activity is lost following a heat treatment for 30 min) is 51°C, and the enantiomeric excess is 92% in favor of (S,S)-cyclohexene-1,2-diol); Rhodococcus erythropolis [Li 2016]
- T76K/L114V/I116V/N92K/F139V/L147F/S15D/A19K/L74F/M78F/E45D (site-directed mutagenesis, T50 30 (temperature at which 50% of enzyme activity is lost following a heat treatment for 30 min) is 51°C and the enantiomeric excess is 94% in favor of (S,S)-cyclohexene-1,2-diol); Rhodococcus erythropolis [Li 2016]
- Y53F (partially active); Rhodococcus erythropolis [Arand 2003]
- Y53F (site-directed mutagenesis, QM/MM-optimized active structure of the enzyme mutant compared to wild-type); Rhodococcus erythropolis [Hou 2012]

Subunits:
- dimer (2 * 16000, SDS-PAGE); Rhodococcus erythropolis [Hou 2012]
- dimer (LEH forms a stable homodimer, and each monomer can bind a substrate molecule within its catalytic pocket); Rhodococcus erythropolis [Rinaldi 2018]
- dimer (crystallization data); Rhodococcus erythropolis [Arand 2003]
- dimer (the LEH monomer fold contains a curved six-stranded mixed beta-sheet, with three alpha-helices packed onto its concave side to form the active site pocket); Rhodococcus erythropolis, uncultured organism [Ferrandi 2015b]
- monomer (gel filtration); Rhodococcus erythropolis [Van der Werf 1998]

Molecular weight:
- 15000 Da (gel filtration); Rhodococcus erythropolis [Van der Werf 1998]
- 16520 Da (deduced from amino acid sequence); Rhodococcus erythropolis [Barbirato 1998]
- 17000 Da (SDS-PAGE); Rhodococcus erythropolis [Van der Werf 1998]

pH optimum:
- 6.5; uncultured organism [Ferrandi 2015b]
- 7 (very broad pH optimum); Rhodococcus erythropolis [Van der Werf 1998]
- 7.4 (assay at); Rhodococcus erythropolis [Li 2016]
- 8; uncultured organism [Ferrandi 2015b]
- 8 (assay at); Rhodococcus erythropolis, uncultured organism [Ferrandi 2015a, Ferrandi 2015b]

pH range:
- 5-10.5 (below pH 5 chemical hydrolysis overtook biological hydrolysis rate); Rhodococcus erythropolis [Van der Werf 1998]

Temperature optimum:
- 30 °C; uncultured organism, Rhodococcus erythropolis [Ferrandi 2015a, Ferrandi 2015b]
- 30-37 °C (assay at); Rhodococcus erythropolis [Li 2016]
- 40 °C; uncultured organism [Ferrandi 2015b]
- 50 °C; Rhodococcus erythropolis, uncultured organism [Van der Werf 1998, Ferrandi 2015a]
- 60 °C; uncultured organism [Ferrandi 2015b]

Temperature range:
- 30-45 °C (rapid inactivation above 45°C); Rhodococcus erythropolis [Van der Werf 1998]

Thermal stability:
- R,R- and S,S-selective LEH variants (80-94% enantiomeric excess) show enhanced thermostability by 5-10°C compared to wild-type and still reasonable levels of activity; Rhodococcus erythropolis [Li 2016]
- 41 °C (wild-type LEH shows a thermostability of T50 30 (temperature at which 50% of enzyme activity is lost following a heat treatment for 30 min) = 41°C); Rhodococcus erythropolis [Li 2016]
- 49 °C (15 min, 50% resiudal activity for wild-type); Rhodococcus erythropolis [Zheng 2010]
- 50 °C (about, TM of enzyme Re-LEH is 50°C); Rhodococcus erythropolis [Ferrandi 2015b]
- 74.5 °C (apparent TM of enzyme Tomsk-LEH is 74.5°C); uncultured organism [Ferrandi 2015b]
- 79.7 °C (apparent TM of enzyme CH55-LEH is 79.7°C); uncultured organism [Ferrandi 2015b]

Crystal structure:
- modeling of substrate 1,2-epoxymenth-8-ene into the active site of crystal structure and evaluation of the roles of residues Arg99, Tyr53 and Asn55 by QM/MM-scannedenergy mapping; Rhodococcus erythropolis [Hou 2011]
- mutant SZ348, sitting-drop vapor diffusion method, crystallized in 2.4 M sodium/potassium phosphate, 0.1 M Tris-HCl, pH 8.5, mixing of 0.002 ml of 16 mg/ml protein solution with 0.002 ml of reservoir solution, equilibration against the reservoir solution. The complex crystals of SZ348-CYO1 are made by soaking the crystals of SZ348 in sodium/potassium phosphate, 0.1 M Tris-HCl, pH 8.5, 10 mM of cyclopentene-1,2-epoxide, and 2.5% v/v acetonitrile for 5-10 min, at 18°C, X-ray diffraction structure determination and analysis; uncultured organism [Sun 2018]
- purified enzyme mutant H-2-H5 (E45D/L74F/T76K/M78F/N92K/L114V/I116V) and mutant H-2-H5 in complex with (S,S)-cyclohexenediol, sitting-drop vapor diffusion method, mixing of 0.001 ml of 10 mg/ml protein in 50 mM potassium phosphate buffer, pH 8.0, with 0.001 ml of reservoir solution containing 0.1 M HEPES, pH 7.5, 2% v/v PEG 400, and 2.0 M ammonium sulfate, and equilibration against reservoir solution, 20°C, the single protein crystals are soaked in 100 mM ligand solution for 1 min, X-ray diffraction structure determination and analysis, molecular replacement method using the wild-type LEH (PDB ID 1NU3) as a search model, comparison of crystal structures of wild-type and mutant enzymes; Rhodococcus erythropolis [Li 2016]
- purified recombinant enzyme in apoform or in complex with inhibitor poly(ethylene glycol), 10 mg/ml protein solution is mixed with an equal volume of precipitant solution and is covered with a 1:1 mix of silicon and paraffin oils, X-ray diffraction structure determination and analysis at 1.42-1.47 A resolution; uncultured organism [Ferrandi 2015b]
- purified recombinant enzyme in apoform or in complex with inhibitor valpromide, 10 mg/ml protein solution is mixed with an equal volume of precipitant solution and is covered with a 1:1 mix of silicon and paraffin oils, X-ray diffraction structure determination and analysis at 1.16-1.26 A resolution; uncultured organism [Ferrandi 2015b]
- selenomethionine-substituted enzyme; Rhodococcus erythropolis [Arand 2003]

Cloning:
- expressed in Escherichia coli; Rhodococcus erythropolis [Barbirato 1998]
- recombinant expression of C-terminally His6-tagged enzyme in Escherichia coli strain 10G; uncultured organism [Ferrandi 2015b]
- recombinant expression of His-tagged wild-type and mutant enzymes; Rhodococcus erythropolis [Li 2016]

Purification:
- gel filtration, hydroxyapatite, anion exchange; Rhodococcus erythropolis [Van der Werf 1998]
- recombinant His-tagged wild-type and mutant enzymes by nickel affinity and anion exchange chromatography, followed by ultrafiltration, gel filtration, and again ultrafiltration; Rhodococcus erythropolis [Li 2016]
- recombinant soluble C-terminally His6-tagged enzyme from Escherichia coli strain 10G; uncultured organism [Ferrandi 2015b]

Application:
- synthesis (application of directed evolution using iterative saturation mutagenesis as a means to engineer LEH mutants showing broad substrate scope with high stereoselectivity. Mutants are obtained which catalyze the desymmetrization of cyclopentene-oxide with stereoselective formation of either the (R,R)- or the (S,S)-diol on an optional basis. The mutants prove to be excellent catalysts for the desymmetrization of other meso-epoxides and for the hydrolytic kinetic resolution of racemic substrates); Rhodococcus erythropolis [Zheng 2010]

Enzyme: EC 3.3.2.8: limonene-1,2-epoxide hydrolase.
Names used:
- CH55-LEH; uncultured organism [Ferrandi 2015a, Ferrandi 2015b]
- LEH; Rhodococcus erythropolis, uncultured organism [Hou 2011, Li 2016, Rinaldi 2018, Hou 2012, Ferrandi 2015a, Ferrandi 2015b, Sun 2018]
- limA; Rhodococcus erythropolis, uncultured organism [Hou 2012, Ferrandi 2015a, Ferrandi 2015b]
- limonene 1,2-epoxide hydrolase; Rhodococcus erythropolis [Hou 2011, Hou 2012]
- limonene epoxide hydrolase; Rhodococcus erythropolis, uncultured organism [Li 2016, Sun 2018]
- limonene-1,2-epoxide hydrolase; Fusarium oxysporum [Molina 2015]
- Re-LEH; Rhodococcus erythropolis [Ferrandi 2015a, Ferrandi 2015b]
- Tomsk-LEH; uncultured organism [Ferrandi 2015a, Ferrandi 2015b]

References:
[Van der Werf 1999] Van der Werf, M.J.; Orru, R.V.A.; Overkamp, K.M.; Swarts, H.J.; Ospiran, I.; Steinreiber, A.; de Bont, J.A.M.; Faber, K. Substrate specificity and stereospecificity of limonene-1,2-epoxide hydrolase from Rhodococcus erythropolis DCL14; an enzyme showing sequential and enantioconvergent substrate conversion (1999), Appl. Microbiol. Biotechnol., 52, 380-385.
[Barbirato 1998] Barbirato, F.; Verdoes, J.C.; de Bont, J.A.M.; van der Werf, M.J. The Rhodococcus erythropolis DCL14 limonene-1,2-epoxide hydrolase gene encodes an enzyme belonging to a novel class of epoxide hydrolases (1998), FEBS Lett., 438, 293-296.
[Van der Werf 1998] Van der Werf, M.J.; Overkamp, K.M.; de Bont, J.A.M. Limonene-1,2-epoxide hydrolase from Rhodococcus erythropolis DCL14 belongs to a novel class of epoxide hydrolases (1998), J. Bacteriol., 180, 5052-5057.
[Arand 2003] Arand, M.; Hallberg, B.M.; Zou, J.; Bergfors, T.; Oesch, F.; Van Der Werf, M.J.; De Bont, J.A.M.; Jones, T.A.; Mowbray, S.L. Structure of Rhodococcus erythropolis limonene-1,2-epoxide hydrolase reveals a novel active site (2003), EMBO J., 22, 2583-2592.
[Hou 2011] Hou, Q.Q.; Sheng, X.; Wang, J.H.; Liu, Y.J.; Liu, C.B. QM/MM study of the mechanism of enzymatic limonene 1,2-epoxide hydrolysis (2011), Biochim. Biophys. Acta, 1824, 263-268.
[Zheng 2010] Zheng, H.; Reetz, M.T. Manipulating the stereoselectivity of limonene epoxide hydrolase by directed evolution based on iterative saturation mutagenesis (2010), J. Am. Chem. Soc., 132, 15744-15751.
[Molina 2015] Molina, G.; Bution, M.L.; Bicas, J.L.; Dolder, M.A.; Pastore, G.M. Comparative study of the bioconversion process using R-(+)- and S-(-)-limonene as substrates for Fusarium oxysporum 152B (2015), Food Chem., 174, 606-613.
[Li 2016] Li, G.; Zhang, H.; Sun, Z.; Liu, X.; Reetz, M. Multiparameter optimization in directed evolution engineering thermostability, enantioselectivity, and activity of an epoxide hydrolase (2016), ACS Catal., 6, 3679-3687 .
[Rinaldi 2018] Rinaldi, S.; Van Der Kamp, M.; Ranaghan, K.; Mulholland, A.; Colombo, G. Understanding complex mechanisms of enzyme reactivity the case of limonene-1,2-epoxide hydrolases (2018), ACS Catal., 8, 5698-5707 .
[Hou 2012] Hou, Q.Q.; Sheng, X.; Wang, J.H.; Liu, Y.J.; Liu, C.B. QM/MM study of the mechanism of enzymatic limonene 1,2-epoxide hydrolysis (2012), Biochim. Biophys. Acta, 1824, 263-268 .
[Ferrandi 2015a] Ferrandi, E.; Marchesi, C.; Annovazzi, C.; Riva, S.; Monti, D.; Wohlgemuth, R. Efficient epoxide hydrolase catalyzed resolutions of (+)- and (-)-cis/trans-limonene oxides (2015), ChemCatChem, 7, 3171-3178 .
[Ferrandi 2015b] Ferrandi, E.E.; Sayer, C.; Isupov, M.N.; Annovazzi, C.; Marchesi, C.; Iacobone, G.; Peng, X.; Bonch-Osmolovskaya, E.; Wohlgemuth, R.; Littlechild, J.A.; Monti, D. Discovery and characterization of thermophilic limonene-1,2-epoxide hydrolases from hot spring metagenomic libraries (2015), FEBS J., 282, 2879-2894 .
[Sun 2018] Sun, Z.; Wu, L.; Bocola, M.; Chan, H.C.S.; Lonsdale, R.; Kong, X.D.; Yuan, S.; Zhou, J.; Reetz, M.T. Structural and computational insight into the catalytic mechanism of limonene epoxide hydrolase mutants in stereoselective transformations (2018), J. Am. Chem. Soc., 140, 310-318 .